Pathway: L-proline biosynthesis
Organism: Caulobacter sp. (strain K31)

Class: Amino-acid biosynthesis

Sub-pathway: L-glutamate 5-semialdehyde from L-glutamate
Step 2 of 2: Gamma-glutamyl phosphate reductase, gene proA (Caul_4717), UniProt B0T315, EC 1.2.1.41
  L-glutamate 5-semialdehyde + phosphate + NADP(+) = L-glutamyl 5-phosphate + NADPH + H(+) [RHEA:19541]
  Location: Cytoplasm
  Evidence for the pathway: by sequence model
